Pathway figure: HIV infection of brain capillary pericytes triggers a biphasic metabolic response
Paper: Occludin controls HIV transcription in brain pericytes via regulation of SIRT-1 activation. Victor Castro, et al. FASEB J. 2016 Mar;30(3):1234-1246. PMC4750406, F7
Automatic matches of the figure's words to Homo sapiens gene names (unchecked): ADCY4, ADCY10, MAPK14, MAPK11, ADCY9, ROCK1, ADCY6, MAPK13, MAPK12, NFKB1, REL, ADCY1, CTBP1, ADCY5, ADCY7, ADCY2, ADCY3, MAPK10, ADCY8, NFKB2, RELB, MAPK9, MAPK1, RELA, MAPK8, MAPK3, SIRT1, ROCK2

Caption: HIV infection of brain capillary pericytes triggers a biphasic metabolic response. The first stage involves depletion in occludin by a pathway that involves p38-MAPK activity. Occludin depletion leads to decreased NAD+ generation and increased NADH availability. Increased NADH results in enhanced nuclear translocation of CtBP1, which induces decreased SIRT-1 expression. In addition, diminished NAD+ availability decreases SIRT-1 phosphorylation and activation. In these conditions, levels of acetylated (i.e., transcriptionally active) NFκB-p65 are elevated, enhancing HIV replication. Pericytes escape from this pathway by increasing occludin expression in a manner that requires ROCK activity, shifting the infectious cycle to a second stage characterized by occludin recovery with subsequent reduction in NADH and nuclear CtBP1 translocation, normalized SIRT-1 expression, and increased SIRT-1 activation, resulting from elevated NAD+ availability. Increased SIRT-1 deacetylates active NFκB, hindering efficient HIV replication.
